Receptor: Slc38a3
Organism: Mus musculus
Protein name: Sodium-coupled neutral amino acid transporter 3

Ligands in cell-cell communication lists:
- L-Glutamine: listed by MEBOCOST; metabolite transporter; PMID 26724577